Qrsl1 (MGI:MGI:1923813)
Organism: Mus musculus
Type: Gene Ontology causal activity model

Annotated activities:
- Qrsl1 acts causally upstream of or within regulation of protein stability (input Gatb) [PMID 24579914]
- Qrsl1 acts causally upstream of or within mitochondrial translation [PMID 24579914]
Other statements:
- Qrsl1 (located in mitochondrion) [PMID 24579914]